Reaction: Quillaic acid 3-O-beta-D-xylosyl-1,3-(beta-D-galactosyl-1,2)-beta-D-glucuronide <=> Quillaic acid 3-O-beta-D-xylosyl-1,3-(beta-D-galactosyl-1,2)-beta-D-glucuronide-28-O-beta-D-fucoside
KEGG reaction R13155

Equation:
Quillaic acid 3-O-beta-D-xylosyl-1,3-(beta-D-galactosyl-1,2)-beta-D-glucuronide <=> Quillaic acid 3-O-beta-D-xylosyl-1,3-(beta-D-galactosyl-1,2)-beta-D-glucuronide-28-O-beta-D-fucoside

Compounds:
  Quillaic acid 3-O-beta-D-xylosyl-1,3-(beta-D-galactosyl-1,2)-beta-D-glucuronide (C22654, C47H72O20)
  Quillaic acid 3-O-beta-D-xylosyl-1,3-(beta-D-galactosyl-1,2)-beta-D-glucuronide-28-O-beta-D-fucoside (C22656, C53H82O24)

Substrate-product pairs:
  Quillaic acid 3-O-beta-D-xylosyl-1,3-(beta-D-galactosyl-1,2)-beta-D-glucuronide / Quillaic acid 3-O-beta-D-xylosyl-1,3-(beta-D-galactosyl-1,2)-beta-D-glucuronide-28-O-beta-D-fucoside (RC00523)

Pathways:
  Biosynthesis of various plant secondary metabolites (map00999)
  Metabolic pathways (map01100)
  Biosynthesis of secondary metabolites (map01110)

Modules:
  QS-7 biosynthesis, 2,3-epoxysqualene => QS-7 (M00971)

Orthologs:
  quillaic acid 3-O-Xyl/L-Rha-1,3-(Gal-1,2)-GlcA 28-O-glycosyltransferase (UGT74BX1, K26487)
  4-keto-6-deoxyglucose 4-dehydrogenase (FucSyn, K26488)

Comment:
  glycosyltransferase / dehydrogenase
  unclear reaction

References:
  Reed J et al. Elucidation of the pathway for biosynthesis of saponin adjuvants from the soapbark tree. Science 379:1252-1264 (2023) PMID:36952412
